Pathway: L-arginine biosynthesis
Organism: Trichormus variabilis (strain ATCC 29413 / PCC 7937) (Anabaena variabilis)

Class: Amino-acid biosynthesis

Sub-pathway: L-arginine from L-ornithine and carbamoyl phosphate
Step 1 of 3: Ornithine carbamoyltransferase, gene argF (Ava_2197), UniProt Q3MB19, EC 2.1.3.3
  carbamoyl phosphate + L-ornithine = L-citrulline + phosphate + H(+) [RHEA:19513]
  Location: Cytoplasm
  Evidence for the pathway: by sequence model
Step 2 of 3: Argininosuccinate synthase, gene argG (Ava_2068), UniProt Q3MBE6, EC 6.3.4.5
  L-citrulline + L-aspartate + ATP = 2-(N(omega)-L-arginino)succinate + AMP + diphosphate + H(+) [RHEA:10932]
  Location: Cytoplasm
  Evidence for the pathway: by sequence model
Step 3 of 3: Argininosuccinate lyase, gene argH (Ava_1807), UniProt Q3MC57, EC 4.3.2.1
  2-(N(omega)-L-arginino)succinate = fumarate + L-arginine [RHEA:24020]
  Location: Cytoplasm
  Evidence for the pathway: by sequence model

Sub-pathway: N(2)-acetyl-L-ornithine from L-glutamate
Step 2 of 4: Acetylglutamate kinase, gene argB (Ava_0554), UniProt Q3MFQ8, EC 2.7.2.8
  N-acetyl-L-glutamate + ATP = N-acetyl-L-glutamyl 5-phosphate + ADP [RHEA:14629]
  Location: Cytoplasm
  Function: Catalyzes the ATP-dependent phosphorylation of N-acetyl-L-glutamate.
  Evidence for the pathway: by sequence model
Step 3 of 4: N-acetyl-gamma-glutamyl-phosphate reductase, gene argC (Ava_0430), UniProt Q3MG30, EC 1.2.1.38
  N-acetyl-L-glutamate 5-semialdehyde + phosphate + NADP(+) = N-acetyl-L-glutamyl 5-phosphate + NADPH + H(+) [RHEA:21588]
  Location: Cytoplasm
  Function: Catalyzes the NADPH-dependent reduction of N-acetyl-5-glutamyl phosphate to yield N-acetyl-L-glutamate 5-semialdehyde.
  Evidence for the pathway: by sequence model
